Chromium
Macaca radiata, Comparative Toxicogenomics Database, MeSH D002857

Chromium results in decreased activity of protein:
- CAT (PMID 16678873)
